Relations of Homo sapiens UBE2S in Comparative Toxicogenomics Database, through Pathway Commons
Pathway Commons computed the links between genes from records about chemicals. Many just mean that two genes share a chemical or a treatment in the cited papers.

UBE2S has its expression controlled by FGF2 [PMID 37664457]; TP53 [PMID 15016801].
UBE2S has its state changed by AQP7 [PMID 11972053, 32406909]; AQP9 [PMID 11972053, 19341753, 32406909]; AS3MT [PMID 28537708, 32406909]; CTSL [PMID 23968587, 32406909]; GSTO1 [PMID 16930657, 32406909]; PNP [PMID 12928150, 19248796, 32406909]; SLCO1B1 [PMID 16479312, 32406909].
UBE2S is affected by 2-palmitoylglycerol [PMID 37199045]; 5-fluorouracil; Arsenic [PMID 25304211]; CGP 52608 [PMID 28238834]; Dasatinib [PMID 20579391]; Licochalcone B [PMID 33647349]; N(alpha)-methyl-L-tryptophan [PMID 31054353]; N-methyl-4-phenylpyridinium [PMID 24806433]; Salinomycin [PMID 19682730]; all-trans-retinoic acid [PMID 16249480, 33167477]; aristolochic acid A [PMID 33212167]; arsenite(3-) [PMID 32406909]; benzo[a]pyrene diol epoxide I [PMID 20382639]; bisphenol A [PMID 29275510, 30245210, 31601247, 33296240, 37567409]; copper(II) sulfate [PMID 19549813]; diazinon [PMID 22964155]; dioxygen [PMID 26516004]; doxorubicin [PMID 29803840]; isotretinoin [PMID 20436886]; ivermectin [PMID 32959892]; nickel sulfate [PMID 18651567]; ozone [PMID 35430440]; paracetamol [PMID 22230336, 29067470, 33387578]; selenomethionine [PMID 17222674]; silicon dioxide [PMID 25895662].
UBE2S is affected by sodium arsenite [PMID 28595984, 34032870]; sulforaphane [PMID 31838189]; sunitinib [PMID 31533062]; urethane [PMID 28818685]; valproic acid [PMID 29154799].
UBE2S is in a complex with G3BP1; RORA.